Pathway figure: Calcium and calcium-related proteins in endometrial cancer: opportunities for pharmacological intervention
Paper: Calcium and calcium-related proteins in endometrial cancer: opportunities for pharmacological intervention. Ting Huang, et al. Int J Biol Sci. 2022;18(3):1065-1078. PMC8771838, F1
Possible Mus musculus genes, matched automatically to the figure's text: Gper1, ap, Apk, Cacna1d

Caption: Estrogen-induced rapid calcium changes in endometrial cells. Estrogen can rapidly trigger an increase in intracellular calcium in endometrial cells through membrane-initiated signaling. Intracellular calcium mobilization is mediated by different signals: ① GPER1- Gα-CACNA1D; ② GPER1- Gα-PLC-IP3-IP3R-Ca2+ store; and ③ mER-PLC-IP3-IP3R-Ca2+ store. The degree of increase in cytosolic free Ca2+ and duration of maintenance vary in different cells. Increased intracellular calcium activates the MAPK pathway and regulates the expressions of Bcl-2, CREB, and so on. (Created with BioRender.com)
